(citryl)-N-(3-aminopropyl)-N-hydroxyacetamide (cpd32202) in ModelSEED biochemistry

formula C11H16N2O8, charge -2, mass 304.256; SMILES CC(=O)N(O)CCCNC(=O)CC(O)(CC(=O)[O-])C(=O)[O-]; InChIKey IEYMXLHSYZXXQF-UHFFFAOYSA-L

MetaCyc CPD-21028

Formed in:
- ATP + Citrate + N4-acetyl-N4-hydroxy-1-aminopropane <=> PPi + AMP + H+ + (citryl)-N-(3-aminopropyl)-N-hydroxyacetamide (rxn41215)
Consumed in:
- ATP + N4-acetyl-N4-hydroxy-1-aminopropane + (citryl)-N-(3-aminopropyl)-N-hydroxyacetamide <=> PPi + AMP + H+ + rhizobactin 1021 core (rxn44948)